nitrofen
Homo sapiens, Comparative Toxicogenomics Database, MeSH C007350

Nitrofen results in decreased expression of mRNA:
- FOXA2, SFTPB (PMID 16490937)
- NKX2-1 (PMID 10370019)
- PCNA (PMID 17439724)

Nitrofen results in decreased expression of protein:
- NKX2-1, SFTPB (PMID 15083329)
- BCL2L1 (PMID 17439724)

Nitrofen binds to protein:
- AR, ESR1 (PMID 15253041)

Nitrofen affects the localization of protein:
- AIFM1 (PMID 17439724)

Nitrofen results in increased activity of protein:
- NR1I3 (PMID 28927721)

Interactions in context:
- SB 203580 inhibits the reaction [nitrofen affects the localization of AIFM1 protein] (PMID 17439724)
- Dihydrotestosterone inhibits the reaction [nitrofen results in increased activity of AR protein] (PMID 15064155)
- nitrofen inhibits the reaction [[6-fluorotestosterone co-treated with Norgestrel] binds to and results in increased activity of AR protein] (PMID 33049310)
- nitrofen inhibits the reaction [Androgens binds to AR protein] (PMID 15253041)
- nitrofen inhibits the reaction [Metribolone results in increased activity of AR protein] (PMID 18324785)
- nitrofen binds to and results in increased activity of ESR1 protein (PMID 33049310)
- Vitamin E inhibits the reaction [nitrofen results in decreased expression of FOXA2 mRNA] (PMID 16490937)
- NAT2 protein results in increased activity of nitrofen (PMID 14754874)
- Ascorbic Acid inhibits the reaction [nitrofen results in decreased expression of NKX2-1 mRNA] (PMID 15083329)
- Ascorbic Acid inhibits the reaction [nitrofen results in decreased expression of NKX2-1 protein] (PMID 15083329)
- Vitamin A inhibits the reaction [nitrofen results in decreased expression of NKX2-1 mRNA] (PMID 16490937)
- Vitamin E inhibits the reaction [nitrofen results in decreased expression of NKX2-1 mRNA] (PMID 16490937)
- nitrofen binds to and results in increased activity of NR1I2 protein (PMID 21115097, 33049310)
- nitrofen binds to and results in increased activity of PPARG protein (PMID 33049310)
- Ascorbic Acid inhibits the reaction [nitrofen results in decreased expression of SFTPB mRNA] (PMID 16490937)
- Ascorbic Acid inhibits the reaction [nitrofen results in decreased expression of SFTPB protein] (PMID 15083329)
- Vitamin A inhibits the reaction [nitrofen results in decreased expression of SFTPB mRNA] (PMID 16490937)
- Vitamin E inhibits the reaction [nitrofen results in decreased expression of SFTPB mRNA] (PMID 16490937)
- SULT1A1 protein results in increased activity of nitrofen (PMID 14754874)
- SULT1A3 protein results in increased activity of nitrofen (PMID 14754874)
- SULT1C1 protein results in increased activity of nitrofen (PMID 14754874)
- nitrofen binds to and results in increased activity of THRA protein (PMID 15585367)

Effects on cell and tissue processes:
- nitrofen results in increased apoptotic process, in Alveolar Epithelial Cells, Cell Line, Tumor (PMID 17439724)
- SB 203580 inhibits the reaction [nitrofen results in increased apoptotic process], in Alveolar Epithelial Cells, Cell Line, Tumor (PMID 17439724)
- nitrofen results in decreased cell cycle, in Alveolar Epithelial Cells, Cell Line, Tumor (PMID 17439724)
- nitrofen results in decreased cell population proliferation, in Alveolar Epithelial Cells, Cell Line, Tumor (PMID 17439724)
- nitrofen results in increased MAPK cascade, in Alveolar Epithelial Cells, Cell Line, Tumor (PMID 17439724)
- SB 203580 inhibits the reaction [nitrofen results in increased MAPK cascade], in Alveolar Epithelial Cells, Cell Line, Tumor (PMID 17439724)
- nitrofen results in decreased regulation of mitochondrial membrane potential, in Alveolar Epithelial Cells, Cell Line, Tumor (PMID 17439724)
